e2f8 (ZFIN:ZDB-GENE-041111-260)
Organism: Danio rerio
Type: Gene Ontology causal activity model

Annotated activities:
- e2f8 has DNA binding [direct assay: PMID 22903062]
- e2f8 acts causally upstream of or within sprouting angiogenesis [genetic interaction: PMID 22903062]
- e2f8 acts causally upstream of or within motor neuron axon guidance [genetic interaction: PMID 26681691]
- e2f8 acts causally upstream of or within lymphangiogenesis [genetic interaction: PMID 24069224]
- e2f8 acts causally upstream of or within negative regulation of DNA-templated transcription [genetic interaction: PMID 26681691]